Causal activity model. Organism: Saccharomyces cerevisiae S288C.

1. dihydropteroate synthase activity, enabled by FOL1 [GO_REF:0000123]
   4-aminobenzoate + (7,8-dihydropterin-6-yl)methyl diphosphate => 7,8-dihydropteroate + diphosphoric acid [GO_REF:0000123]
   occurs in: cytosol [GO_REF:0000123]
   part of: tetrahydrofolate biosynthetic process [GO_REF:0000123]
   provides input for step 2 (FOL3 dihydrofolate synthase activity) [GO_REF:0000123]
2. dihydrofolate synthase activity, enabled by FOL3 [GO_REF:0000123]
   7,8-dihydropteroate + L-glutamate(1-) + ATP(4-) => hydron + hydrogenphosphate + ADP(3-) + dihydrofolate(2-) [GO_REF:0000123]
   occurs in: cytosol [GO_REF:0000123]
   part of: tetrahydrofolate biosynthetic process [GO_REF:0000123]
   is causally upstream of step 3 (DFR1 dihydrofolate reductase activity)
3. dihydrofolate reductase activity, enabled by DFR1 [GO_REF:0000123]
   hydron + dihydrofolate(2-) + NADPH(4-) => NADP(3-) + tetrahydrofolate [GO_REF:0000123]
   occurs in: cytosol [GO_REF:0000123]
   part of: tetrahydrofolate biosynthetic process [GO_REF:0000123]

Gene products: DFR1, FOL1, FOL3

Model: tetrahydrofolate biosynthesis